Text mining of the figure suggests these Homo sapiens genes: TLR9, TLR6, TLR4, TLR2, TLR7, TLR5, TLR8, TLR3, TRADD, MYD88, TRAF2, TRAF5, IRAK4, BID, IRAK1, TRAF6, MAVS, TAB2, TAB3, TAB1, IL17RA, CGAS, NLRP3, RETREG1, RNF121, IL18, IL6, BAX, EIF2A

Caption: Modulation of the apoptotic pathways and the inflammatory response by SARS-CoV-2 APs. Extrinsic and intrinsic apoptotic pathways are respectively represented within a lilac and green background, whereas inflammatory response (NF-κβ signalling and NLRP3 inflammasome activation) is coloured in orange. Inconclusive results are indicated with an asterisk (*). Figure created with BioRender.com
Paper: Hidden players of COVID-19: the evolving roles of SARS-CoV-2 accessory proteins. Miguel Padilla-Blanco, et al. Front Immunol. 2025 Nov 28;16(NA). PMC12698434, F4
Pathway figure: The apoptotic pathways and the inflammatory response by SARS-CoV-2 APs
